Acetylcysteine (part 2 of 10)
Rattus norvegicus, Comparative Toxicogenomics Database, MeSH D000111

- Acetylcysteine inhibits the reaction [Arsenic Trioxide results in increased activity of CASP9 protein] (PMID 21145380)
- Acetylcysteine inhibits the reaction [Arsenic Trioxide results in increased cleavage of CASP9 protein] (PMID 24634002)
- Acetylcysteine inhibits the reaction [Cadmium Chloride results in increased activity of CASP9 protein] (PMID 18629305)
- Acetylcysteine inhibits the reaction [Cadmium Chloride results in increased cleavage of CASP9 protein] (PMID 23405080)
- Acetylcysteine inhibits the reaction [Carboplatin results in increased expression of CASP9 protein] (PMID 18483861)
- Acetylcysteine inhibits the reaction [Chlorpyrifos results in increased activity of CASP9 protein] (PMID 22714038)
- Acetylcysteine inhibits the reaction [Cholesterol analog results in increased activity of CASP9 protein] (PMID 19477266)
- Acetylcysteine inhibits the reaction [Cholesterol analog results in increased expression of CASP9 mRNA] (PMID 19477266)
- Acetylcysteine inhibits the reaction [[Copper co-treated with pyrrolidine dithiocarbamic acid] results in increased cleavage of CASP9 protein] (PMID 22085843)
- Acetylcysteine inhibits the reaction [Glucose results in increased activity of CASP9] (PMID 18791325)
- Acetylcysteine inhibits the reaction [nickel sulfate results in increased expression of CASP9 mRNA] (PMID 28296042)
- Acetylcysteine inhibits the reaction [nickel sulfate results in increased expression of CASP9 protein] (PMID 28296042)
- Acetylcysteine inhibits the reaction [Norepinephrine results in increased activity of CASP9 protein] (PMID 15158148)
- Acetylcysteine inhibits the reaction [Acetaminophen results in decreased activity of CAT protein] (PMID 33882750)
- Acetylcysteine inhibits the reaction [Arsenic Trioxide results in decreased expression of CAT mRNA] (PMID 38781725)
- Acetylcysteine inhibits the reaction [Arsenic Trioxide results in decreased expression of CAT protein] (PMID 38781725)
- Acetylcysteine inhibits the reaction [[Cadmium Chloride results in increased abundance of Cadmium] which results in decreased activity of CAT protein] (PMID 34767868)
- Acetylcysteine inhibits the reaction [Carmustine results in decreased activity of CAT protein] (PMID 20332008)
- Acetylcysteine inhibits the reaction [chlorpyrifos-methyl results in decreased activity of CAT protein] (PMID 34425170)
- Acetylcysteine inhibits the reaction [Chlorpyrifos results in decreased activity of CAT protein] (PMID 34425170)
- Acetylcysteine inhibits the reaction [Dichlorvos results in decreased activity of CAT protein] (PMID 29143438)
- Acetylcysteine inhibits the reaction [Diclofenac results in decreased activity of CAT protein] (PMID 28535741)
- Acetylcysteine inhibits the reaction [Dimethoate results in decreased activity of CAT protein] (PMID 26769589)
- Acetylcysteine inhibits the reaction [Dimethylnitrosamine results in decreased activity of CAT protein] (PMID 21114986)
- Acetylcysteine inhibits the reaction [Malathion results in increased activity of CAT protein] (PMID 24810974)
- Acetylcysteine inhibits the reaction [Mercuric Chloride results in decreased activity of CAT protein] (PMID 22416658, 24485406)
- Acetylcysteine inhibits the reaction [[sodium arsenite results in increased abundance of Arsenic] which results in decreased activity of CAT protein] (PMID 32402895)
- Acetylcysteine inhibits the reaction [Streptozocin results in decreased activity of CAT protein] (PMID 19840221)
- Acetylcysteine inhibits the reaction [tributyltin results in increased expression of CAT protein] (PMID 26079211)
- Acetylcysteine inhibits the reaction [Zinc results in decreased expression of CAT protein] (PMID 22427991)
- Selenium promotes the reaction [Acetylcysteine inhibits the reaction [Mercuric Chloride results in decreased activity of CAT protein]] (PMID 24485406)
- [indole-3-carbinol co-treated with Diethylnitrosamine co-treated with Acetylcysteine] results in decreased expression of CCL11 mRNA (PMID 22129741)
- Acetylcysteine affects the reaction [Doxorubicin results in increased expression of CCL2 mRNA] (PMID 11124598)
- Acetylcysteine inhibits the reaction [Acrylonitrile results in increased expression of CCL2 mRNA] (PMID 26332274)
- Acetylcysteine inhibits the reaction [IL1B protein results in increased expression of CCL2 mRNA] (PMID 10541287)
- Acetylcysteine inhibits the reaction [PDGFB protein promotes the reaction [Nickel analog results in increased expression of CCL2 protein]] (PMID 22700867)
- Acetylcysteine inhibits the reaction [Streptozocin results in increased expression of CCN2 protein] (PMID 17270171)
- Acetylcysteine inhibits the reaction [Acrylonitrile results in increased expression of CCND1 mRNA] (PMID 26332274)
- Acetylcysteine inhibits the reaction [Potassium Dichromate results in decreased expression of CCND1 protein] (PMID 18563748)
- Buthionine Sulfoximine inhibits the reaction [Acetylcysteine results in decreased expression of CCND1 protein] (PMID 17602960)
- Acetylcysteine inhibits the reaction [Acrylonitrile results in increased expression of CCND2 mRNA] (PMID 26332274)
- Acetylcysteine inhibits the reaction [Nitrofurazone results in increased expression of CCNE1 mRNA] (PMID 15945272)
- [indole-3-carbinol co-treated with Diethylnitrosamine co-treated with Acetylcysteine] results in decreased expression of CCNE2 mRNA (PMID 22129741)
- Acetylcysteine inhibits the reaction [3,4,5,3',4'-pentachlorobiphenyl results in decreased expression of CD36 mRNA] (PMID 22824115)
- Acetylcysteine inhibits the reaction [Cholesterol analog results in increased expression of CD40LG mRNA] (PMID 19477266)
- [indole-3-carbinol co-treated with Diethylnitrosamine co-treated with Acetylcysteine] results in decreased expression of CDH11 mRNA (PMID 22129741)
- Acetylcysteine inhibits the reaction [Cadmium Chloride results in increased cleavage of CDH2 protein] (PMID 23876460)
- Acetylcysteine inhibits the reaction [Acrylonitrile results in increased expression of CDKN1A mRNA] (PMID 26332274)
- Acetylcysteine inhibits the reaction [Cadmium Chloride results in increased expression of CDKN1A protein] (PMID 36493885)
- Acetylcysteine inhibits the reaction [N-(1,3-dimethylbutyl)-N'-phenyl-p-phenylenediamine quinone results in increased expression of CDKN1A protein] (PMID 38604309)
- Buthionine Sulfoximine inhibits the reaction [Acetylcysteine results in increased expression of CDKN1A protein] (PMID 17602960)
- [indole-3-carbinol co-treated with Diethylnitrosamine co-treated with Acetylcysteine] results in decreased expression of CDKN1A mRNA (PMID 22129741)
- Buthionine Sulfoximine inhibits the reaction [Acetylcysteine results in increased expression of CDKN1B protein] (PMID 17602960)
- Acetylcysteine inhibits the reaction [Ceruletide results in increased expression of CGAS protein] (PMID 38462915)
- Acetylcysteine promotes the reaction [saikosaponin D inhibits the reaction [Ceruletide results in increased expression of CGAS protein]] (PMID 38462915)
- [Ascorbic Acid co-treated with alpha-Tocopherol co-treated with Acetylcysteine] results in increased expression of CHAT protein (PMID 25891525)
- Tobacco Smoke Pollution inhibits the reaction [[Ascorbic Acid co-treated with alpha-Tocopherol co-treated with Acetylcysteine] results in increased expression of CHAT protein] (PMID 25891525)
- [indole-3-carbinol co-treated with Diethylnitrosamine co-treated with Acetylcysteine] results in decreased expression of CHKA mRNA (PMID 22129741)
- [indole-3-carbinol co-treated with Diethylnitrosamine co-treated with Acetylcysteine] results in decreased expression of CHRM2 mRNA (PMID 22129741)
- [indole-3-carbinol co-treated with Diethylnitrosamine co-treated with Acetylcysteine] results in decreased expression of CISH mRNA (PMID 22129741)
- [Deferoxamine co-treated with Acetylcysteine] inhibits the reaction [Acetaminophen results in decreased activity of CKB protein] (PMID 19688255)
- [Deferoxamine co-treated with Acetylcysteine] inhibits the reaction [Carbon Tetrachloride results in decreased activity of CKB protein] (PMID 19688255)
- Acetylcysteine inhibits the reaction [Hydrogen Peroxide results in decreased expression of CKM mRNA] (PMID 9689591)
- Acetylcysteine inhibits the reaction [Glyphosate results in decreased expression of CLDN1 protein] (PMID 34906888)
- [indole-3-carbinol co-treated with Diethylnitrosamine co-treated with Acetylcysteine] results in decreased expression of CLDN1 mRNA (PMID 22129741)
- Acetylcysteine inhibits the reaction [Sodium Chloride results in increased expression of CLDN4 mRNA] (PMID 23816505)
- Acetylcysteine inhibits the reaction [Sodium Chloride results in increased expression of CLDN4 protein] (PMID 23816505)
- [indole-3-carbinol co-treated with Diethylnitrosamine co-treated with Acetylcysteine] results in decreased expression of CLEC9A mRNA (PMID 22129741)
- [indole-3-carbinol co-treated with Diethylnitrosamine co-treated with Acetylcysteine] results in decreased expression of CMA1 mRNA (PMID 22129741)
- Acetylcysteine inhibits the reaction [Cadmium Chloride results in increased expression of COL1A1 mRNA] (PMID 36493885)
- Buthionine Sulfoximine inhibits the reaction [Acetylcysteine results in decreased expression of COL1A1 mRNA] (PMID 17602960)
- Buthionine Sulfoximine inhibits the reaction [Acetylcysteine results in decreased expression of COL1A1 protein] (PMID 17602960)
- Acetylcysteine inhibits the reaction [[indole-3-carbinol co-treated with Diethylnitrosamine] results in increased expression of COLQ mRNA] (PMID 22129741)
- [indole-3-carbinol co-treated with Diethylnitrosamine co-treated with Acetylcysteine] results in decreased expression of COLQ mRNA (PMID 22129741)
- Acetylcysteine inhibits the reaction [Hydrogen Peroxide results in decreased expression of COX1 mRNA] (PMID 30104959)
- Acetylcysteine inhibits the reaction [sodium bisulfite results in decreased expression of COX1 mRNA] (PMID 26980303)
- Acetylcysteine inhibits the reaction [Cadmium Chloride results in decreased expression of COX4I1 mRNA] (PMID 36493885)
- Acetylcysteine inhibits the reaction [Monocrotophos results in decreased expression of COX4I1 mRNA] (PMID 35403558)
- [indole-3-carbinol co-treated with Diethylnitrosamine co-treated with Acetylcysteine] results in decreased expression of CPLX1 mRNA (PMID 22129741)
- [Acetylcysteine co-treated with Dietary Fats] results in increased expression of CPT1A mRNA (PMID 21051528)
- [indole-3-carbinol co-treated with Diethylnitrosamine co-treated with Acetylcysteine] results in decreased expression of CPT1B mRNA (PMID 22129741)
- [indole-3-carbinol co-treated with Diethylnitrosamine co-treated with Acetylcysteine] results in decreased expression of CRAT mRNA (PMID 22129741)
- Acetylcysteine inhibits the reaction [[Cadmium Chloride results in increased abundance of Cadmium] which results in increased phosphorylation of CREB1 protein] (PMID 30794693)
- Acetylcysteine inhibits the reaction [cobaltous chloride results in increased phosphorylation of and results in increased activity of CREB1 protein] (PMID 18375950)
- Acetylcysteine inhibits the reaction [methylmercuric chloride results in increased phosphorylation of CREB1 protein] (PMID 36813253)
- Acetylcysteine inhibits the reaction [[nonylphenol co-treated with octylphenol] results in decreased phosphorylation of CREB1 protein] (PMID 38642822)
- Acetylcysteine inhibits the reaction [Hydrogen Peroxide results in increased expression of CREM mRNA] (PMID 25381014)
- Acetylcysteine inhibits the reaction [arsenite results in increased expression of CRYAB protein] (PMID 15175009)
- Acetylcysteine inhibits the reaction [[indole-3-carbinol co-treated with Diethylnitrosamine] results in increased expression of CRYGA mRNA] (PMID 22129741)
- [indole-3-carbinol co-treated with Diethylnitrosamine co-treated with Acetylcysteine] results in decreased expression of CRYGA mRNA (PMID 22129741)
- Acetylcysteine inhibits the reaction [Atorvastatin results in increased expression of CS mRNA] (PMID 21775390)
- Acetylcysteine inhibits the reaction [Acetaminophen results in increased expression of CST3 protein] (PMID 35020164)
- [indole-3-carbinol co-treated with Diethylnitrosamine co-treated with Acetylcysteine] results in decreased expression of CTRC mRNA (PMID 22129741)
- Acetylcysteine inhibits the reaction [[indole-3-carbinol co-treated with Diethylnitrosamine] results in increased expression of CUX2 mRNA] (PMID 22129741)
- [indole-3-carbinol co-treated with Diethylnitrosamine co-treated with Acetylcysteine] results in decreased expression of CUX2 mRNA (PMID 22129741)
- Acetylcysteine analog inhibits the reaction [2-chloroethyl ethyl sulfide results in increased expression of CXCL1 protein] (PMID 18257742)
- Acetylcysteine analog inhibits the reaction [Lipopolysaccharides results in increased expression of CXCL1 protein] (PMID 18257742)
- Acetylcysteine inhibits the reaction [Cadmium Chloride results in increased expression of CYBA protein] (PMID 21195169)
- Acetylcysteine inhibits the reaction [Cadmium Chloride results in increased expression of CYBB protein] (PMID 21195169)
- Acetylcysteine inhibits the reaction [Doxorubicin results in increased expression of CYBB protein] (PMID 29087013)
- Acetylcysteine inhibits the reaction [Arsenic Trioxide affects the localization of CYCS protein] (PMID 21145380)
- Acetylcysteine inhibits the reaction [Carboplatin results in increased expression of CYCS protein] (PMID 18483861)
- Acetylcysteine inhibits the reaction [[Copper co-treated with pyrrolidine dithiocarbamic acid] affects the localization of CYCS protein] (PMID 22085843)
- Acetylcysteine inhibits the reaction [Diethylhexyl Phthalate results in increased expression of CYCS mRNA] (PMID 31160972)
- Acetylcysteine inhibits the reaction [nickel sulfate results in increased expression of CYCS mRNA] (PMID 28296042)
- Acetylcysteine inhibits the reaction [Estradiol results in increased expression of CYCT protein] (PMID 15545282)
- Acetylcysteine inhibits the reaction [Diethylhexyl Phthalate results in decreased expression of CYP11A1 mRNA] (PMID 31160972)
- Acetylcysteine inhibits the reaction [Dimethoate results in decreased expression of CYP11A1 mRNA] (PMID 26769589)
- Acetylcysteine inhibits the reaction [nickel sulfate results in decreased expression of CYP11A1 mRNA] (PMID 29567110)
- Acetylcysteine inhibits the reaction [nickel sulfate results in decreased expression of CYP11A1 protein] (PMID 29567110)
- Acetylcysteine inhibits the reaction [nickel sulfate results in decreased expression of CYP17A1 mRNA] (PMID 29567110)
- Acetylcysteine inhibits the reaction [nickel sulfate results in decreased expression of CYP17A1 protein] (PMID 29567110)
- Acetylcysteine inhibits the reaction [Diethylhexyl Phthalate results in decreased expression of CYP19A1 mRNA] (PMID 31160972)
- Acetylcysteine inhibits the reaction [Fenitrothion results in increased expression of CYP1A1 mRNA] (PMID 30639957)
- [indole-3-carbinol co-treated with Diethylnitrosamine co-treated with Acetylcysteine] results in increased expression of CYP1A1 mRNA (PMID 22129741)
- [Acetylcysteine co-treated with Zinc co-treated with Selenium] inhibits the reaction [dimethyl mercury results in decreased expression of CYP1A2 protein] (PMID 21424224)
- Acetylcysteine inhibits the reaction [[indole-3-carbinol co-treated with Diethylnitrosamine] results in increased expression of CYP1A2 mRNA] (PMID 22129741)
- Acetylcysteine inhibits the reaction [[Paraquat co-treated with Maneb] results in increased expression of and results in increased activity of CYP1A2 protein] (PMID 23159886)
- Acetylcysteine inhibits the reaction [[Paraquat co-treated with Maneb] results in increased expression of CYP1A2 mRNA] (PMID 23159886)
- Acetylcysteine inhibits the reaction [Paraquat results in increased expression of and results in increased activity of CYP1A2 protein] (PMID 23159886)
- Acetylcysteine inhibits the reaction [Paraquat results in increased expression of CYP1A2 mRNA] (PMID 23159886)
- Acetylcysteine inhibits the reaction [[indole-3-carbinol co-treated with Diethylnitrosamine] results in increased expression of CYP1B1 mRNA] (PMID 22129741)
- [indole-3-carbinol co-treated with Diethylnitrosamine co-treated with Acetylcysteine] results in decreased expression of CYP26C1 mRNA (PMID 22129741)
- Acetylcysteine promotes the reaction [Phenobarbital results in increased expression of CYP2B1 mRNA] (PMID 11353799, 14722249)
- [Acetylcysteine co-treated with Zinc co-treated with Selenium] inhibits the reaction [dimethyl mercury results in decreased expression of CYP2E1 protein] (PMID 21424224)
- Acetylcysteine inhibits the reaction [[Maneb co-treated with Paraquat] results in increased expression of and results in increased activity of CYP2E1 protein] (PMID 23159886)
- Acetylcysteine inhibits the reaction [Maneb results in increased expression of and results in increased activity of CYP2E1 protein] (PMID 23159886)
- Acetylcysteine inhibits the reaction [Maneb results in increased expression of CYP2E1 mRNA] (PMID 23159886)
- Acetylcysteine inhibits the reaction [[Paraquat co-treated with Maneb] results in increased expression of CYP2E1 mRNA] (PMID 23159886)
- Acetylcysteine inhibits the reaction [Paraquat results in increased expression of and results in increased activity of CYP2E1 protein] (PMID 23159886)
- Acetylcysteine inhibits the reaction [Paraquat results in increased expression of CYP2E1 mRNA] (PMID 23159886)
- Acetylcysteine promotes the reaction [Acrylonitrile results in increased expression of CYP2E1 mRNA] (PMID 26332274)
- Acetylcysteine promotes the reaction [Bezafibrate results in increased expression of CYP4A1 mRNA] (PMID 19647067)
- [indole-3-carbinol co-treated with Diethylnitrosamine co-treated with Acetylcysteine] results in decreased expression of CYP4A1 mRNA (PMID 22129741)
- Acetylcysteine inhibits the reaction [Hydrogen Peroxide results in decreased expression of CYTB mRNA] (PMID 30104959)
- Acetylcysteine inhibits the reaction [Cholesterol analog results in increased expression of DAPK1 mRNA] (PMID 19477266)
- [indole-3-carbinol co-treated with Diethylnitrosamine co-treated with Acetylcysteine] results in decreased expression of DDHD1 mRNA (PMID 22129741)
- Acetylcysteine inhibits the reaction [4-hydroxy-2-nonenal results in increased expression of DDIT3 mRNA] (PMID 24291486)
- Acetylcysteine inhibits the reaction [Arsenic Trioxide results in increased expression of DDIT3 protein] (PMID 21145380)
- Acetylcysteine inhibits the reaction [arsenite results in increased expression of DDIT3 protein] (PMID 18077580)
- Acetylcysteine inhibits the reaction [Cadmium results in increased expression of DDIT3 protein] (PMID 27658547)
- Acetylcysteine inhibits the reaction [gadolinium chloride results in increased expression of DDIT3 protein] (PMID 21198628)
- Acetylcysteine inhibits the reaction [nickel sulfate results in increased expression of DDIT3 mRNA] (PMID 28296042)
- Acetylcysteine inhibits the reaction [nickel sulfate results in increased expression of DDIT3 protein] (PMID 28296042)
- Acetylcysteine inhibits the reaction [tetrachlorobenzoquinone results in increased expression of DDIT3 protein] (PMID 27484784)
- [indole-3-carbinol co-treated with Diethylnitrosamine co-treated with Acetylcysteine] results in decreased expression of DEFB12 mRNA (PMID 22129741)
- [indole-3-carbinol co-treated with Diethylnitrosamine co-treated with Acetylcysteine] results in decreased expression of DEFB18 mRNA (PMID 22129741)
- Acetylcysteine inhibits the reaction [[indole-3-carbinol co-treated with Diethylnitrosamine] results in increased expression of DEFB49 mRNA] (PMID 22129741)
- [indole-3-carbinol co-treated with Diethylnitrosamine co-treated with Acetylcysteine] results in decreased expression of DEFB49 mRNA (PMID 22129741)
- [indole-3-carbinol co-treated with Diethylnitrosamine co-treated with Acetylcysteine] results in decreased expression of DHH mRNA (PMID 22129741)
- Acetylcysteine inhibits the reaction [Hydrogen Peroxide inhibits the reaction [8-Bromo Cyclic Adenosine Monophosphate results in increased activity of DIO2 protein]] (PMID 18420745)
- Acetylcysteine inhibits the reaction [[Hydrogen Peroxide co-treated with Sodium Selenite] promotes the reaction [8-Bromo Cyclic Adenosine Monophosphate results in increased activity of DIO3 protein]] (PMID 18420745)
- Acetylcysteine inhibits the reaction [Hydrogen Peroxide promotes the reaction [8-Bromo Cyclic Adenosine Monophosphate results in increased activity of DIO3 protein]] (PMID 18420745)
- [indole-3-carbinol co-treated with Diethylnitrosamine co-treated with Acetylcysteine] results in decreased expression of DMRT1 mRNA (PMID 22129741)
- Acetylcysteine inhibits the reaction [[indole-3-carbinol co-treated with Diethylnitrosamine] results in increased expression of DNAH3 mRNA] (PMID 22129741)
- [indole-3-carbinol co-treated with Diethylnitrosamine co-treated with Acetylcysteine] results in decreased expression of DNAI1 mRNA (PMID 22129741)
- Acetylcysteine inhibits the reaction [15-deoxyprostaglandin J2 affects the reaction [DNM1L protein binds to DNM1L protein binds to DNM1L protein binds to DNM1L protein]] (PMID 20307494)
- Acetylcysteine inhibits the reaction [bisphenol A results in increased phosphorylation of DNM1L protein] (PMID 30641872)
- Acetylcysteine inhibits the reaction [Doxorubicin results in increased expression of DNM1L protein] (PMID 37499777)
- [indole-3-carbinol co-treated with Diethylnitrosamine co-treated with Acetylcysteine] results in decreased expression of DSG1B mRNA (PMID 22129741)
- Acetylcysteine inhibits the reaction [Dietary Fats results in increased expression of DSP mRNA] (PMID 21051528)
- Acetylcysteine inhibits the reaction [Cadmium results in increased expression of DUSP1 mRNA] (PMID 18573614)
- Acetylcysteine inhibits the reaction [Cadmium results in increased expression of DUSP1 protein] (PMID 18573614)
- Acetylcysteine inhibits the reaction [EDN1 protein results in increased phosphorylation of and results in increased activity of EGFR protein] (PMID 16261333)
- Acetylcysteine inhibits the reaction [EDN1 protein results in increased phosphorylation of MAPK1 protein] (PMID 16261333)
- Acetylcysteine inhibits the reaction [EDN1 protein results in increased phosphorylation of MAPK3 protein] (PMID 16261333)
- [indole-3-carbinol co-treated with Diethylnitrosamine co-treated with Acetylcysteine] results in decreased expression of EFCAB3 mRNA (PMID 22129741)
- [indole-3-carbinol co-treated with Diethylnitrosamine co-treated with Acetylcysteine] results in decreased expression of EFNA1 mRNA (PMID 22129741)
- Acetylcysteine inhibits the reaction [EGF protein results in increased abundance of 8-hydroxyguanosine] (PMID 11158190)
- Acetylcysteine inhibits the reaction [EGF protein results in increased abundance of Peroxides] (PMID 11158190)
- Acetylcysteine inhibits the reaction [Asbestos, Crocidolite results in increased expression of EGFR protein] (PMID 26368632)
- Acetylcysteine inhibits the reaction [Cadmium Chloride results in increased expression of EGR1 mRNA] (PMID 19010381)
- Acetylcysteine inhibits the reaction [Doxorubicin results in increased expression of EGR1 mRNA] (PMID 10625299)
- Acetylcysteine inhibits the reaction [Cadmium results in decreased phosphorylation of EIF2A protein] (PMID 27658547)
- Acetylcysteine inhibits the reaction [[INS co-treated with Acrylamide] results in increased phosphorylation of EIF2A protein] (PMID 38604440)
- Acetylcysteine inhibits the reaction [[INS co-treated with Acrylamide] results in increased phosphorylation of EIF2AK3 protein] (PMID 38604440)
- Acetylcysteine inhibits the reaction [tetrachlorobenzoquinone results in increased expression of EIF2AK3 protein modified form] (PMID 27484784)
- Acetylcysteine inhibits the reaction [4-hydroxy-2-nonenal results in increased phosphorylation of EIF2S1 protein] (PMID 24291486)
- Acetylcysteine inhibits the reaction [Hydrogen Peroxide results in increased phosphorylation of EIF2S1 protein] (PMID 16324875)
- Acetylcysteine inhibits the reaction [tetrachlorobenzoquinone results in increased expression of EIF2S1 protein modified form] (PMID 27484784)
- Acetylcysteine inhibits the reaction [4-nonylphenol results in decreased phosphorylation of EIF4EBP1 protein] (PMID 26804764)
- Acetylcysteine inhibits the reaction [Cadmium Chloride results in increased phosphorylation of EIF4EBP1 protein] (PMID 21195169)
- [indole-3-carbinol co-treated with Diethylnitrosamine co-treated with Acetylcysteine] results in decreased expression of EMILIN2 mRNA (PMID 22129741)
- [indole-3-carbinol co-treated with Diethylnitrosamine co-treated with Acetylcysteine] results in decreased expression of ENPP7 mRNA (PMID 22129741)
- [indole-3-carbinol co-treated with Diethylnitrosamine co-treated with Acetylcysteine] results in decreased expression of ENTREP1 mRNA (PMID 22129741)
- [Acetylcysteine co-treated with Atorvastatin] inhibits the reaction [sodium arsenite results in decreased expression of EPB41 protein] (PMID 20946910)
- [indole-3-carbinol co-treated with Diethylnitrosamine co-treated with Acetylcysteine] results in decreased expression of EPHB1 mRNA (PMID 22129741)
- [indole-3-carbinol co-treated with Diethylnitrosamine co-treated with Acetylcysteine] results in decreased expression of EPS8 mRNA (PMID 22129741)
- Acetylcysteine inhibits the reaction [gadolinium chloride results in increased expression of ERN1 protein] (PMID 21198628)
- Acetylcysteine inhibits the reaction [[INS co-treated with Acrylamide] results in increased phosphorylation of ERN1 protein] (PMID 38604440)
- Acetylcysteine inhibits the reaction [Sodium Fluoride results in increased expression of ERN1 mRNA] (PMID 30633982)
- Acetylcysteine inhibits the reaction [Sodium Fluoride results in increased phosphorylation of ERN1 protein] (PMID 30633982)
- Acetylcysteine inhibits the reaction [[sodium arsenite results in increased abundance of Arsenic] which results in decreased expression of ESR1 protein] (PMID 32402895)
- Acetylcysteine inhibits the reaction [Diethylhexyl Phthalate results in decreased expression of ESR2 mRNA] (PMID 31160972)
- Acetylcysteine inhibits the reaction [Hydrogen Peroxide results in decreased expression of ESRRA protein] (PMID 30104959)
- [indole-3-carbinol co-treated with Diethylnitrosamine co-treated with Acetylcysteine] results in decreased expression of F13A1 mRNA (PMID 22129741)
- [Acetylcysteine co-treated with Atorvastatin] inhibits the reaction [sodium arsenite results in increased expression of FADD protein] (PMID 20946910)
- [indole-3-carbinol co-treated with Diethylnitrosamine co-treated with Acetylcysteine] results in decreased expression of FADS2 mRNA (PMID 22129741)
- [indole-3-carbinol co-treated with Diethylnitrosamine co-treated with Acetylcysteine] results in decreased expression of FAM114A1 mRNA (PMID 22129741)
- [indole-3-carbinol co-treated with Diethylnitrosamine co-treated with Acetylcysteine] results in decreased expression of FAM114A2 mRNA (PMID 22129741)
- [indole-3-carbinol co-treated with Diethylnitrosamine co-treated with Acetylcysteine] results in decreased expression of FAM13A mRNA (PMID 22129741)
- [indole-3-carbinol co-treated with Diethylnitrosamine co-treated with Acetylcysteine] results in decreased expression of FAM186A mRNA (PMID 22129741)
- [indole-3-carbinol co-treated with Diethylnitrosamine co-treated with Acetylcysteine] results in decreased expression of FAR1 mRNA (PMID 22129741)
- Acetylcysteine inhibits the reaction [Cholesterol analog results in increased expression of FAS mRNA] (PMID 19477266)
- Acetylcysteine inhibits the reaction [beta-hexachlorocyclohexane results in increased expression of FASLG protein] (PMID 19760616)
- Acetylcysteine inhibits the reaction [Dichlorodiphenyl Dichloroethylene results in increased expression of FASLG mRNA] (PMID 19644561)
- Acetylcysteine inhibits the reaction [Dichlorodiphenyl Dichloroethylene results in increased expression of FASLG protein] (PMID 19644561)
- [Atorvastatin co-treated with Acetylcysteine] inhibits the reaction [sodium arsenite results in increased expression of FASLG protein] (PMID 20946910)
- [indole-3-carbinol co-treated with Diethylnitrosamine co-treated with Acetylcysteine] results in decreased expression of FER1L5 mRNA (PMID 22129741)
- [indole-3-carbinol co-treated with Diethylnitrosamine co-treated with Acetylcysteine] results in decreased expression of FGF12 mRNA (PMID 22129741)
- Acetylcysteine inhibits the reaction [[indole-3-carbinol co-treated with Diethylnitrosamine] results in increased expression of FGF21 mRNA] (PMID 22129741)
- [indole-3-carbinol co-treated with Diethylnitrosamine co-treated with Acetylcysteine] results in decreased expression of FGF21 mRNA (PMID 22129741)
- Acetylcysteine inhibits the reaction [Tobacco Smoke Pollution results in decreased expression of FHIT protein] (PMID 16585223)
- Acetylcysteine inhibits the reaction [Doxorubicin results in increased expression of FIS1 protein] (PMID 37499777)
- [indole-3-carbinol co-treated with Diethylnitrosamine co-treated with Acetylcysteine] results in decreased expression of FLG mRNA (PMID 22129741)
- Acetylcysteine inhibits the reaction [Glucose results in increased expression of FN1 protein] (PMID 22245600)
- Acetylcysteine inhibits the reaction [Asbestos, Crocidolite results in increased expression of FOS mRNA] (PMID 7743507)
